Pteleatine
KEGG compound C10734

Properties
  Formula: C16H20NO4
  Exact mass: 290.1392
  Mol weight: 290.33

Classification
  Phytochemical compounds > Alkaloids > Alkaloids derived from tryptophan and anthranilic acid > Quinoline alkaloids

Cross-references
  CAS: 34443-73-7
  PubChem: 12917
  KNApSAcK: C00002192
  NIKKAJI: J2.775.710C
